A compound

[Properties]
- Formula: C30H44O7
- Exact mass: 516.3087
- Mol weight: 516.66

[Reactions]
- 11-Carbonyl-2beta,20beta-dihydroxycucurbitadienol <=> this compound (R12835)
- this compound + Acetyl-CoA <=> Cucurbitacin B + CoA (R12840, EC 2.3.1.-)

[Pathways]
- Biosynthesis of various alkaloids (map00996)
- Biosynthesis of secondary metabolites (map01110)

[Classification]
- Lipids > ST  Sterol lipids > ST01 Sterols > ST0101 Cholesterol and derivatives
- Phytochemical compounds > Terpenoids > Triterpenoids (C30) > Cucurbitanes

Name of this compound: Cucurbitacin D
KEGG compound C08796

[Cross-references]
- CAS: 3877-86-9
- PubChem: 10989
- ChEBI: 3943
- LIPIDMAPS: LMST01010106
- KNApSAcK: C00003685
- J-GLOBAL: J8.271F
